Targets of CTK1
Saccharomyces cerevisiae S288C, Saccharomyces Genome Database

Regulator gene: YKL139W, cyclin-dependent serine/threonine protein kinase CTK1

Activated targets (1):
- RPO21 (YDL140C), DNA-directed RNA polymerase II core subunit RPO21
